# cinnamoyl-CoA reductase
KEGG ortholog K09753
Symbol: CCR
EC: 1.2.1.44

Reactions catalysed
  4-Hydroxycinnamyl aldehyde + CoA + NADP+ <=> p-Coumaroyl-CoA + NADPH + H+ (R01615)
  Caffeic aldehyde + CoA + NADP+ <=> Caffeoyl-CoA + NADPH + H+ (R01941)
  Coniferyl aldehyde + CoA + NADP+ <=> Feruloyl-CoA + NADPH + H+ (R02193)
  Sinapoyl aldehyde + CoA + NADP+ <=> Sinapoyl-CoA + NADPH + H+ (R02220)
  Cinnamaldehyde + CoA + NADP+ <=> Cinnamoyl-CoA + NADPH + H+ (R02506)
  5-Hydroxyferuloyl-CoA + NADPH + H+ <=> 5-Hydroxyconiferaldehyde + CoA + NADP+ (R06569)

Pathways
  Phenylpropanoid biosynthesis (map00940)
  Metabolic pathways (map01100)
  Biosynthesis of secondary metabolites (map01110)

Modules
  Monolignol biosynthesis, phenylalanine/tyrosine => monolignol (M00039)

Functional classification
  Enzymes > 1. Oxidoreductases > 1.2  Acting on the aldehyde or oxo group of donors > 1.2.1  With NAD+ or NADP+ as acceptor > 1.2.1.44  cinnamoyl-CoA reductase

Genes in model organisms
  Arabidopsis thaliana (thale cress): CCR1, AT1G51410, CCR2, AT5G19440
  Oryza sativa japonica (Japanese rice): 107278880, 112935999, 4323945, 4327908, 4327909, 4328509, CCR1, 4331101, 4331103, 4345156, 4345689, 4346438, 4346551, 4347074

Cross-references
  GO: 0016621

References
  Lauvergeat V et al. Two cinnamoyl-CoA reductase (CCR) genes from Arabidopsis thaliana are differentially expressed during development and in response to infection with pathogenic bacteria. Phytochemistry 57:1187-95 (2001) doi:10.1016/s0031-9422(01)00053-x
  Pan H et al. Structural studies of cinnamoyl-CoA reductase and cinnamyl-alcohol dehydrogenase, key enzymes of monolignol biosynthesis. Plant Cell 26:3709-27 (2014) doi:10.1105/tpc.114.127399
